Published model mus_musculus: Vitamin B6 metabolism
Organism: an organism that the file does not name
14 reactions.
The model file names no subsystems; reactions are grouped by the subsystem or pathway that their identifiers have in BiGG, VMH, KEGG or MetaCyc, so a group may be only a fragment of its pathway.

1. D-erythrose 4-phosphate:NAD+ oxidoreductase (R01825)
   H2O + D-Erythrose 4-phosphate <-> NADH + H+ + 4-Phospho-D-erythronate  (cytosol)

2. 4-phospho-D-erythronate:NAD+ 2-oxidoreductase (R04210)
   4-Phospho-D-erythronate <-> NADH + H+ + 2-Oxo-3-hydroxy-4-phosphobutanoate  (cytosol)

3. O-Phospho-4-hydroxy-L-threonine:2-oxoglutarate aminotransferase (R05085)
   2-Oxoglutarate + O-Phospho-4-hydroxy-L-threonine <-> L-Glutamate + 2-Oxo-3-hydroxy-4-phosphobutanoate  (cytosol)

4. pyridoxal-5'-phosphate phosphohydrolase (R00173)
   H2O + Pyridoxal phosphate -> Pyridoxal  (cytosol)

5. ATP:pyridoxal 5'-phosphotransferase (R00174)
   ATP + Pyridoxal -> ADP + Pyridoxal phosphate  (cytosol)

6. Pyridoxal:oxygen 4-oxidoreductase (R01709)
   H2O + Oxygen + Pyridoxal -> O2.- + 4-Pyridoxate  (cytosol)

7. Pyridoxamine:oxygen oxidoreductase (deaminating) (R01710)
   H2O + Oxygen + Pyridoxamine <-> NH3 + H2O2 + Pyridoxal  (cytosol)

8. Pyridoxine:oxygen oxidoreductase (deaminating) (R01711)
   Oxygen + Pyridoxine <-> H2O2 + Pyridoxal  (cytosol)

9. Pyridoxamine-5'-phosphate:oxygen oxidoreductase (deaminating) (R00277)
   H2O + Oxygen + Pyridoxamine phosphate -> NH3 + Pyridoxal phosphate + H2O2  (cytosol)

10. Pyridoxine 5-phosphate:oxygen oxidoreductase (deaminating) (R00278)
   Oxygen + Pyridoxine phosphate -> Pyridoxal phosphate + H2O2  (cytosol)

11. ATP:pyridoxal 5'-phosphotransferase (R01909)
   ATP + Pyridoxine -> ADP + Pyridoxine phosphate  (cytosol)

12. pyridoxine-5'-phosphate phosphohydrolase (R01911)
   H2O + Pyridoxine phosphate -> Pyridoxine  (cytosol)

13. ATP:pyridoxal 5'-phosphotransferase (R02493)
   ATP + Pyridoxamine -> ADP + Pyridoxamine phosphate  (cytosol)

14. pyridoxamine-5'-phosphate phosphohydrolase (R02494)
   H2O + Pyridoxamine phosphate -> Pyridoxamine  (cytosol)